MiRNAs regulate the proliferation and migration of VSMCs
Vascular Smooth Muscle Cells: A Therapeutic Target in Atherosclerosis. Lingna Zhao, et al. Rev Cardiovasc Med. 2025 Jun;26(6). PMC12230849, F4

MiRNAs regulate the proliferation and migration of VSMCs. (a) miR-146 b overexpression inhibits the proliferation and migration of VSMCs via the downregulation of Bag 1 and matrix metalloproteinase-16 (MMP-16). (b) miR-637 inhibits proliferation and migration of VSMCs by regulating insulin-like growth factor-2 (IGF2). (c) miR-141-3 p inhibits proliferation and migration of VSMCs by regulating the Keap1/Nrf 2/HO-1 pathway. (d) Downregulation of miR-186-5p inhibits the proliferation and migration of VSMCs. (e) SENCR influence the proliferation and migration of VSMCs by regulating the miR-4731-5 p/forkhead box O (FOXO) 3a pathway. (f) Heterogeneous nuclear ribonucleoprotein A1 (hnRNPA1) targets the regulation of IQ motif-containing guanosine triphosphate (GTP)ase activating protein 1 (IQGAP 1) to reduce VSMC proliferation and migration via the upregulation of miR-124 expression. (g) SNHG12 targets the miR-199a-5p/HIF-1α axis to promote the proliferation and migration of VSMCs. (h) Platelet-derived growth factor (PDGF)-BB induces miR-448 expression, which in turn targets myocyte-specific enhancer factor 2C (MEF2C), acting on VSMC proliferation and migration. (i) H19 inhibits miR-148b expression and thus activates the WNT/β-catenin signaling pathway to promote proliferation and migration of VSMCs. (j) Circular mitogen-activated protein kinase (circMAPK 1) regulates miR-22-3p/Methyl-CpG binding protein 2 axis to promote the proliferation and migration of VSMCs. Created by Figdraw

Text mining of the figure suggests these Homo sapiens genes: MIR637, HNRNPA1, SENCR, SNHG12, H19, KEAP1, MIR448, MEF2C, MIR223, CTNNB1
